Phospholipid metabolism in Paraburkholderia phytofirmans (strain DSM 17436 / LMG 22146 / PsJN) (Burkholderia phytofirmans)

Class: Lipid metabolism

Member: Phosphate acyltransferase, gene plsX (Bphyt_2913), UniProt B2T5U3, EC 2.3.1.274
  a fatty acyl-[ACP] + phosphate = an acyl phosphate + holo-[ACP] [RHEA:42292]
  Location: Cytoplasm
  Evidence for the pathway: by sequence model
Member: Glycerol-3-phosphate acyltransferase, gene plsY (Bphyt_3209), UniProt B2SY66, EC 2.3.1.275
  an acyl phosphate + sn-glycerol 3-phosphate = a 1-acyl-sn-glycero-3-phosphate + phosphate [RHEA:34075]
  Location: Cell inner membrane; Multi-pass membrane protein
  Evidence for the pathway: by sequence model
